FA and cholesterol metabolism in HCC
Metabolic reprogramming-driven resistance to multi-kinase inhibitors in hepatocellular carcinoma: molecular mechanisms and therapeutic opportunities. Junxin Li, et al. Mol Cancer. 2026;25(NA). PMC12918548, F4

FA and cholesterol metabolism in HCC. HCC cells exhibit increased FA uptake and de novo FA synthesis. FAs are converted into acetyl-CoA under the mediation of ACSL1/4 and CPT1, which then enters the TCA cycle. Conversely, citrate derived from the TCA cycle is transported from the mitochondria to the cytoplasm, where it is converted into acetyl-CoA to participate in fatty acid and cholesterol synthesis. In MKI-resistant HCC cells, the synthesis of PUFAs is reduced, while SCD1-mediated production of MUFAs is enhanced, collectively promoting resistance to ferroptosis in HCC cells. Additionally, SREBP-2-mediated cholesterol synthesis increases lipid rafts and ABC transporters on the cell membrane, thereby facilitating drug efflux and activation of drug resistance signaling pathways

Text mining of the figure suggests these Homo sapiens genes: HNF4A-AS1, CRTC3, DECR1, ACSL4, DTX2, HSD17B4, SLC27A4, CD36, MTOR, TRIM21, DGKH, AGPAT4, LPA, FASN, ACSL1, GNPAT, AKR1C3, ACLY, ACADM, SCAP, ACAT1, JAK2, ZNF263, LINC01056, RBM45, SPAG4, FGFR4, KDM6A
